RNF115 (ring finger protein 115)
Signalling relations curated in SPIKE. Organism: Homo sapiens.

- Interacts with: ADORA1 (IP) [PMID 16713569]; UBE2E3 (Y2H) [PMID 19690564]; UBE2D4 (Y2H) [PMID 19690564]; UBE2E1 (Y2H) [PMID 19690564]; UBE2D3 (Y2H) [PMID 19690564]; UBE2D2 (Y2H) [PMID 19690564]; UBE2D1 (Y2H) [PMID 19690564]